Organisms with evidence: Stenotrophomonas maltophilia, Mediterraneibacter gnavus ATCC 29149
Source: MetaCyc
The source copy stores no step order; order and directions below are inferred from shared metabolites.

Steps:
1. chenodeoxycholate + NAD+ => 7-oxolithocholate + NADH + H+ (EC 1.1.1.159)
   enzyme: chenodeoxycholate 7α-dehydrogenase [Stenotrophomonas maltophilia], encoded by ARC78_08055 (A0A0R0ADD3)
2. 7-oxolithocholate + NADPH + H+ <=> ursodeoxycholate + NADP+ (EC 1.1.1.201)
   enzyme: 7-oxolithocholate reductase [Mediterraneibacter gnavus ATCC 29149], encoded by RUMGNA_02585

Genes (2): ARC78_08055, RUMGNA_02585

Pathway name: ursodeoxycholate biosynthesis (bacteria)

Identifier: PWY-7588
Synonyms: ursodeoxycholic acid biosynthesis (bacteria); bear bile acid biosynthesis
Pathway class: Sterol Biosynthesis
Part of: bile acids epimerization
Expected taxonomic range: Bacteria
Key reactions: 7-oxolithocholate 7-reductase
